EC 1.14.13.9: kynurenine 3-monooxygenase (BRENDA) (part 2 of 7)
Function in Homo sapiens: malfunction (KMO is downregulated in autografts and is almost completely silenced in allograft rejection) [Lassiter 2021]; physiological function (renal tubular epithelial cells (TECs) are the primary targets of ischemia-reperfusion injury (IRI) and rejection by the recipient's immune response in kidney transplantation (KTx). Kynurenine 3-monooxygenase (KMO) and kynureninase are reduced in ischemia-reperfusion procedure, molecular mechanism, overview. TEC injury in acutely rejection allografts is associated with alterations of Bcl2 family proteins, reduction of tight junction protein 1 (TJP1), and TEC-specific KMO. Three cytokines, IFNgamma, TNFalpha, and IL1beta, aere identified as triggers of TEC injury by altering the expression of Bcl2, BID, and TJP1. Allograft rejection and TEC injury are always associated with a dramatic reduction of KMO. 3-Hydroxy-L-kynurenine (3HK) and hydroxyl-3 anthranilic acid (3HAA) as direct and downstream products of KMO, effectively protect TEC from injury via increasing expression of Bcl-xL and TJP1. 3HK and 3HAA effectively inhibit T cell proliferation) [Lassiter 2021]; malfunction (hKMO is inactive without its membrane targeting domain) [Oezkilic 2020]; metabolism (FAD-dependent kynurenine 3-monooxygenase (KMO) catalyzes the conversion of L-kynurenine (L-Kyn) to 3-Hydroxykynurenine (3-HK) in the kynurenine pathway. In the pathway responsible for the catabolism of tryptophan, enzyme KMO regulates the levels of bioactive substances. L-Kyn, is also a substrate to both kynureninase (KYNU) and especially to kynurenine aminotransferase (KAT), which converts L-Kyn to kynurenic acid (KynA), a neuroprotective agent for being the antagonist of NMDA, alpha-7 nicotinic acetylcholine, alpha-amino-3-hydroxy-5-methyl-4-isoxazolepropionic acid, and kainate, and an antioxidant for being the scavenger of several free radical species) [Oezkilic 2020]; structure comparisons with the enzymes from Saccharomyces cerevisiae (scKMO) and Pseudomonas fluorescens (pfKMO), overview [Oezkilic 2020]; physiological function (kynurenine 3-monooxygenase (KMO) regulates the levels of bioactive substances in the kynurenine pathway of tryptophan catabolism and its activity is tied to many diseases. The product of the enzyme reaction, 3-hydroxy-L-kynurenine (3-HK), is a neurotoxic agent that induces apoptosis and damages wide range of cell types. It is further converted to the free-radical generator 3-hydroxyanthranilate (3-HanA) which is then converted to the selective N-methyl-D-aspartate (NMDA) receptor agonist quinolinate. High levels of these substances correlate with the neurodegenerative diseases (Huntington's, Alzheimer's, and Parkinson's)) [Oezkilic 2020]
Function in Homo sapiens: evolution (KMO belongs to a family of NAD(P)H-dependent flavin monooxygenase (FMO). KMO has one dicucleotide binding domain, which simply categorizes it as a Class A flavoprotein aromatic hydroxylase) [Hughes 2022]; malfunction (the dysregulation of the kynurenine pathway and increased levels of toxic metabolites have been implicated in various disease states, including neurological disorders such as Huntington's disease (HD), Alzheimer's disease (AD), Parkinson's disease (PD), and amyotrophic lateral sclerosis (ALS) epilepsy, affective disorders schizophrenia, depression, and anxiety, autoimmune related diseases rheumatoid arthritis (RA), multiple sclerosis (MS), and HIV-related dementia, peripheralconditions such as cardiovascular disease and ischemic stroke, and malignancies such as hematological neoplasia and colorectal cancer. The inhibition of KMO is a potential therapeutic strategy to rebalance the KP in hopes of mitigating and/or preventing disease progression since it sits at the key branching point of the KP. Inhibiting KMO will not only decrease the levels of toxic metabolites 3-HK and QUIN, but also increase the levels of the neuroprotective KYNA available for metabolism by kynurenine aminotransferase. Mechanisms, overview) [Hughes 2022]; metabolism (the enzyme is involved in the kynurenine pathway (KP) that is the essential metabolic pathway for the catabolism of tryptophan. L-kynurenine (KYN) is the key and first stable intermediate of the KP by a formamidase. There are three possible metabolic fates for KYN, which involve biotransformations with (1) kynurenine aminotransferase (KAT) to form kynurenic acid (KynA), (2) kynureninase to form anthranilic acid, and (3) kynurenine 3-monooxygenase (KMO) to form 3-hydroxykynurnine (3-HK). 3-Hydroxykynurnine (3-HK) further leads to the formation of picolinic acid, 3-HANA, cinnabarinic acid, and quinolinic acid (QUIN). Three metabolites, QUIN, 3-HK, and 3-HANA, have been shown to be neurotoxic. KYNA serves as a neuroprotective agent due to its antagonistic effects at the glutamate receptor and all three subtypes of ionotropic receptors, N-methyl-D-aspartate (NMDA), kainate, and alpha-amino-3-hydroxy-5-methyl-4-isoxazole propionic acid (AMPA). KYNA selectively binds to a G-protein-coupled receptor, GPR35, leading to its activation. Also, kynurenic acid plays a role in epilepsy and has ability to reduce ischemic brain damage. KYNA also has antioxidant properties, as it can scavenge hydroxyl, superoxide anion, and other free radicals. Patients with schizophrenia presented with elevated kynurenic acid levels in the cerebral spinal fluid. Elevated levels of endogenous kynurenic acid increase the firing activity of midbrain dopamine neurons. This increase alters the effects of both nicotine and clozapine, leading to inhibitory responses of the ventral tegmental area (VTA) dopamine neurons that cause disrupted prepulse inhibition, an effect restored by antipsychotics. Elevated levels of KYNA have also been implicated in rapid progression among lung cancer patients, HIV-related illnesses, cataracts, tick-borne encephalitis, and partial seizures in epileptic patients. Most recently, KYNA has also been associated with antidepressant-like and antimigraine-like effects as well. Other endogenous neuroprotectant metabolites of the kynurenine pathway, detailed overview. Research focuse on the inhibition of key enzymes in the kynurenine pathway (KP) to shunt it towards a neuroprotective state, based on the assumption that kynurenic acid (KYNA) has neuroprotective abilities. Dissimilar to the other neurotoxic metabolites of the kynurenine pathway, the toxic effects of 3-hydroxykynurenine (3-HK) are independent of the NMDA receptor and solely result from the production of free radicals. 3-HK is mostly known for its ability to filter UV light in the human lens and its involvement in cataract formation. 3-HK is a controversial metabolite, while mostly considered neurotoxic, it is also able to act as a scavenger and is involved in immunoregulation. Similar to 3-HK, 3-hydroxyanthranilic acid (3-HANA) has also been shown to play a role in the regulation of the immune system and is believed to scavenge NO radicals. 3-HANA is prone to autooxidation) [Hughes 2022]
Function in Homo sapiens: a Rossmann fold simply characterizes a secondary structure with an alternating motif of beta sheets and alpha helices, and is of importance because this domain non-covalently binds the FAD cofactor and also contains the active site of the enzyme for KMO [Hughes 2022]; physiological function (KMO is a flavin-dependent hydroxylase that catalyzes the hydroxylation of L-kynurenine (L-Kyn) to 3-hydroxykynurenine (3-HK) in the kynurenine pathway (KP). The kynurenine pathway (KP) is the major mechanism for tryptophan catabolism with up to 99% of tryptophan being metabolized this way. Numerous pathological conditions involve KP, including neurological disorders (e.g., schizophrenia, depression, and anxiety), autoimmune diseases (e.g., multiple sclerosis and rheumatoid arthritis), peripheral conditions (e.g. cardiovascular disease and acute pancreatitis), and neurodegenerative illnesses (e.g., Huntington's disease, Alzheimer's disease, and Parkinson's disease) and HIV) [Hughes 2022]; malfunction (diffuse large B-cell lymphoma (DLBCL) is a clinically heterogeneous lymphoid malignancy and a clinically heterogeneous lymphoid malignancy that is the most common type of lymphoma in Japan, patients with DLBCL have a poor progxadnosis due to increased levels of indoleamine 2,3-dioxygnase and kynurenine (KYN). Serum 3-hydroxy-L-kynurenine (3-HK) levels are regulated independently of serum KYN levels, and increased serum 3-HK levels and KMO activity are associated with worse disease progression. The addition of KMO inhibitors and 3-HK negatively and positively regulate the viability of DLBCL cells, respectively. NAD+ levels in high-KMO-expression-level KMOhigh STR-428 cells are significantly higher than those in low-KMO-expression-level KMOlow KML-1 cells. These results suggest that 3-HK generated by KMO activity may be involved in the regulation of DLBCL cell viability via NAD+ synthesis) [Morita 2021]; physiological function (viability of diffuse large B-cell lymphoma cells is regulated by kynurenine 3-monooxygenase activity) [Morita 2021]
Expression in Homo sapiens: down-regulated (KMO is downregulated in autografts and is almost completely silenced in allograft rejection) [Lassiter 2021]
Localisation in Homo sapiens: mitochondrion [Giorgini 2005]; mitochondrial membrane (the C terminus of the enzyme contains a putative outer mitochondrial membrane-targeting sequence and this portion of the molecule is required enzyme function) [Smith 2016]; outer mitochondrial membrane [Wilson 2014]; mitochondrial membrane [Sathyasaikumar 2022]; membrane (specifically, KMO is localised to the outer membrane of mitochondria where it associates with the lipid membrane using C-terminal transmembrane domains, which are also crucial for the catalytic activity of KMO) [Zhang 2021]; microsome [Zhang 2021, Tsuboi 2021]; membrane [Tsuboi 2021]; mitochondrial outer membrane (KMO has two transmembrane domains, KMO is actually a single-pass transmembrane protein, with the other transmembrane domain lying laterally along the membrane, where it forms part of the ligand-binding pocket. Membrane-bound structure, overview) [Mimasu 2021]; mitochondrial outer membrane [Lu 2020, Lassiter 2021, Oezkilic 2020, Hughes 2022, Morita 2021]
Source tissue in Homo sapiens: brain [Saito 1993, Sathyasaikumar 2022, Zhang 2021, Tsuboi 2021, Hughes 2022]; monocyte [Drysdale 2000, Sathyasaikumar 2022]; blood vessel (villous, endothel) [Ligam 2005]; endothelium (vascular, of villous blood vessels) [Ligam 2005]; epithelium (placental) [Ligam 2005]; macrophage (in first and second trimester of the placenta, within the fetal villus) [Ligam 2005]; localization in placenta, overview [Ligam 2005]; placenta (especially in stromal and glandular epithelium in the first trimester decidua) [Ligam 2005]; stromal cell (in first and second trimester of the placenta) [Ligam 2005]; syncytiotrophoblast (in first and second trimester of the placenta) [Ligam 2005]; liver [Winkler 2013, Smith 2016, Zhang 2021, Tsuboi 2021, Lu 2020, Hughes 2022]; HEK-293 cell [Liddle 2017]; CHO cell [Smith 2016]; microglia [Gonzalez Esquivel 2017, Sathyasaikumar 2022, Zhang 2021]; neuron [Gonzalez Esquivel 2017]; central nervous system [Sathyasaikumar 2022, Oezkilic 2020]; macrophage [Sathyasaikumar 2022, Zhang 2021]; an NADPH-dependent enzyme located in the outer mitochondrial membrane and linked to mitochondrial function, KMO is widely expressed in peripheral tissues, macrophages and monocytes [Sathyasaikumar 2022]; neuron (adult and fetal) [Sathyasaikumar 2022]; kidney [Zhang 2021, Lu 2020, Hughes 2022]; enzyme KMO is expressed in microglia and infiltrating macrophages in the brain, and at high levels in the liver, kidneys and placenta in the periphery [Zhang 2021]; placenta [Zhang 2021]; kidney (high enzyme expression level) [Lassiter 2021]; Pan-T cell (peripheral blood Pan-T cells) [Lassiter 2021]; tubular epithelial cell (cortical renal TEC) [Lassiter 2021]; KML-1 cell (showing low levels of KMO expression (KMOlow)) [Morita 2021]; STR-428 cell (showing high levels of KMO expression (KMOhigh)) [Morita 2021]
Post-translational modification in Homo sapiens: glycoprotein (glycosylation has only a marginal effect on enzyme activity) [Gao 2017]
Variants in Homo sapiens: E366Q (2% of the enzyme activity compared with that of the wild-type enzyme) [Gao 2017]; M367A (2% of the enzyme activity compared with that of the wild-type enzyme) [Gao 2017]; M367L (13% of the enzyme activity compared with that of the wild-type enzyme) [Gao 2017]; the enzyme is systematically truncated according to the sequence alignments and the predicted secondary structures. For the truncations 1-377, 1-379, and 1-394, which have 1 or 2 more predicted alpha-helices than that of the 1-372/374, no or weak protein expression is detected. Although for the truncation 1-430 that has the C-terminal hydrophobic tail removed, no enzymatic activities can be detected but the protein expression is normal. The results indicate that the C-terminal portion is important for both the folding and the enzymatic activity [Gao 2017]; N363A (28% of the enzyme activity compared with that of the wild-type enzyme) [Gao 2017]; N363D (no activity detected) [Gao 2017]; N465A (about 80% of the enzyme activity compared with that of the wild-type enzyme) [Gao 2017]; R85A (no activity detected) [Gao 2017]; R85K (1% of the enzyme activity compared with that of the wild-type enzyme) [Gao 2017]; Y398A (1% of the enzyme activity compared with that of the wild-type enzyme) [Gao 2017]; Y398F (1% of the enzyme activity compared with that of the wild-type enzyme) [Gao 2017]; Y99A (no activity detected) [Gao 2017]; Y99F (7% of the enzyme activity compared with that of the wild-type enzyme) [Gao 2017]; generation of a C-terminal domain truncated human KMO whose membrane targeting sequence in its C-terminal domain is suggested to be an essential part of its catalysis [Oezkilic 2020]
Subunits in Homo sapiens: homodimer (ligand docking and human KMO model construction, overview) [Mimasu 2021]; the structure of KMO can be realized as three domains: the first domain is where FAD is buried within beta-sheets and alpha-helices, one of which is the long alpha-helix that leads to the C-terminal domain. This helix and a loop that stands above the isoalloxazine rings of FAD define the borders of the active site in this region. The second region contains the residues of alpha-helices and beta-sheets whose side chains set the final border to the active site. Therefore, the active site is contained at the interface of the first and second regions. The third region of PfKMO consists of four alpha-helices while in scKMO and hKMO there are only the two alpha-helices of the transmembrane domain [Oezkilic 2020]
Molecular weight in Homo sapiens: 55760 Da (calculated from primary sequence) [Alberati-Giani 1997]; 60386 Da (calculated from sequence) [Gao 2017]; 62136 Da (native mass spectrum analysis) [Gao 2017]
pH optimum in Homo sapiens: 8 (assay at) [Gao 2017]; 7.9 (assay at) [Mimasu 2021]; 7.4 (assay at) [Oezkilic 2020]
Temperature optimum in Homo sapiens: 37 °C (assay at) [Gao 2017, Tsuboi 2021, Mimasu 2021, Oezkilic 2020]
Crystal structure in Homo sapiens: purified full-length structure of KMO in its membrane-embedded form, complexed with 2-(benzyloxy)-5-[5-(4-chloro-3-fluorophenyl)-4-methyl-1H-pyrazol-1-yl]benzoic acid and 4-chloro-2-([5-chloro-2-(5-methoxy-1,3-dihydro-2H-isoindol-2-yl)-1,3-thiazole-4-carbonyl](methyl)amino)-5-fluorobenzoic acid at 3.0 A resolution [Mimasu 2021]
Cloning in Homo sapiens: kinetic properties similar to the native liver enzyme [Alberati-Giani 1997]; expression in Escherichia coli and in HEK293T cells [Gao 2017]; expression of active FLAG(TM)-tagged enzyme in Escherichia coli [Wilson 2014]; recombinant enzyme expression in HEK-293 cells [Mimasu 2021]; gene kmo, quantitative RT-PCR enzyme expression analysis [Lassiter 2021]; gene kmo, quantitative reverse transcription-PCR enzyme expression analysis [Morita 2021]
Application in Homo sapiens: medicine (enzyme is a therapeutical target for treatment of Huntigton disease) [Giorgini 2005]; analysis (comprehensive panel of biochemical and cell-based assays that use liquid chromatography/tandem mass spectrometry to quantify unlabeled kynurenine and 3-hydroxykynurenine and application to measure kynurenine monooxygenase inhibition in cell and tissue extracts, as well as cellular assays) [Winkler 2013]; pharmacology (kynurenine represents a branch point of the kynurenine pathway, being converted into the neurotoxin 3-hydroxykynurenine via kynurenine monooxygenase, neuroprotectant kynurenic acid, and anthranilic acid. As a result of this branch point, kynurenine monooxygenase is an attractive drug target for several neurodegenerative and/or neuroinflammatory diseases, especially Huntington's, Alzheimer's, and Parkinson's diseases) [Smith 2016]; medicine (the enzyme is a potential therapeutic target for neurodegenerative and neurologic disorders) [Gao 2017]; medicine (inhibition of the enzyme shows benefit in neurodegenerative diseases such as Huntington's and Alzheimer's. It is a target for acute pancreatitis multiple organ dysfunction syndrome) [Hutchinson 2017]; drug development (importance of KMO as a drug target in neurological disease, benefits of brain permeable inhibitors in modulating kynurenine pathway metabolites in the central nervous system teeating brain neurological diseases) [Zhang 2021]; medicine (importance of KMO as a drug target in neurological disease, benefits of brain permeable inhibitors in modulating kynurenine pathway metabolites in the central nervous system teeating brain neurological diseases. KMO inhibitors with brain permeability would be predicted to be more efficacious for treating neurodegenerative diseases than peripheral treatment, as inhibition of KMO in the CNS leads to increased neuroprotective KYNA levels as well as decreased levels of neurotoxic metabolites) [Zhang 2021]; drug development (enzyme KMO is an important drug target due to its role in regulating the levels of bioactive substances with contrasting effects. For treatment of central nervous related diseases, it is required that enzyme inhibitors should be both blood brain barrier permeable and should not cause hydrogen peroxide as a harmful side product. Molecular dynamics simulations and MM/GBSA calculations, overview) [Oezkilic 2020]; diagnostics (the upregulation of KMO currently serves as an independent prognostic biomarker to identify certain liver malignancies, particularly hepatocellular carcinoma (HCC). HCC patients who express increased KMO activity are known to have unfavorable clinical outcomes compared to those who do not. The upregulation of KMO also plays a critical role in triple-negative breast cancer progression and metastasis. The pharmacological inhibition of KMO with GSK180 granted therapeutic protection in acute pancreatitis rodent models preventing multiple organ failures) [Hughes 2022]
Application in Homo sapiens: drug development (the enzyme is a target for drug development in neurological, but also other, diseases, pharmacophore development with receptor-based pharmacophore modeling, detailed overview) [Hughes 2022]
Names used in Homo sapiens: Bna4 [Giorgini 2005]; KMO [Giorgini 2005, Sathyasaikumar 2022, Zhang 2021, Tsuboi 2021, Mimasu 2021, Lu 2020, Lassiter 2021, Oezkilic 2020, Hughes 2022, Morita 2021]; KYN-OHase [Ligam 2005]; kynurenine hydroxylase [Ligam 2005]; kynurenine 3-monooxygenase [Sathyasaikumar 2022]; kynurenine-3-monooxygenase [Zhang 2021, Lu 2020]; NADPH-dependent flavin monooxygenase [Zhang 2021]; Hs-KMO [Mimasu 2021]; FAD dependent kynurenine 3-monooxygenase [Oezkilic 2020]; flavin adenine dinucleotide dependent kynurenine 3-monooxygenase [Oezkilic 2020]; hKMO [Oezkilic 2020]

Protein in Pseudomonas fluorescens: studied in [Crozier 2007, Crozier-Reabe 2008]; kmo (Q84HF5) [Smith 2016, Gao 2017, Walker 2017, Hutchinson 2017, Beaupre 2020, Oezkilic 2020, Oezkilic 2019, Hughes 2022]
Reaction and mechanism in Pseudomonas fluorescens: L-kynurenine + NADPH + H+ + O2 = 3-hydroxy-L-kynurenine + NADP+ + H2O (the mechanism of KMO is typical of class A FAH enzymes that exhibit ping-pong kinetics in which the aromatic substrate binds first, followed by NADPH and the reduction of FAD. The NADP+ formed must then dissociate prior to the addition of molecular oxygen and the commencement of the oxidative catalytic steps. The ping-pong mechanism thus facilitates the observation of the reductive and oxidative half-reactions in separate experiments by controlling the availability of the third substrate, dioxygen. The three phases observed during the oxidative half reaction are formation of the hydroperoxyflavin, hydroxylation and product release. Reaction via C4a-hydroperoxyflavin intermediate. The oxidative half-reaction is indeed the hydroxylation step and that the aromatic position C3 of L-Kyn experiences a sp2 to sp3 hybridization change for the transition state that occurs with electrophilic attack by the hydroperoxyflavin. A non-aromatic species is the immediate product of hydroxylation and that at least two solvent derived protons are in-flight during oxygen insertion to the substrate aromatic ring. A hydroxylation transition state in which two protons are shared between the proximal and distal oxygens of the C4a-hydroperoxide as the O-O bond is broken and as sp3 character is developed at the site of hydroxylation. Such a mechanism has the C4a-oxide and the diene-imine protonated simultaneously with the requisition of one these two protons from a water molecule. Proposed mechanisms of the oxidative half-reaction of KMO, detailed overview) [Beaupre 2020]; L-kynurenine + NADPH + H+ + O2 = 3-hydroxy-L-kynurenine + NADP+ + H2O (the mechanism of L-Kyn catalysis by KMO is composed of reductive and oxidative half reactions. The binding of the substrate induces the reduction of FAD by NADH or by NADPH) [Oezkilic 2020]; L-kynurenine + NADPH + H+ + O2 = 3-hydroxy-L-kynurenine + NADP+ + H2O (mechanism of kynurenine 3-monooxygenase-catalyzed hydroxylation reaction, quantum mechanical calculations on the hydroxylation reaction of the kynurenine pathway, which involves the oxidative half-reaction with low reaction rates, modeling by cluster method, detailed overview. The modeled mechanism involves four successive transformations: Somersault rearrangement (rate-determining step), hydride shift, keto-enol tautomerization, and the dehydration with facile barriers) [Oezkilic 2019]
Reaction and mechanism in Pseudomonas fluorescens: L-kynurenine + NADPH + H+ + O2 = 3-hydroxy-L-kynurenine + NADP+ + H2O (catalytic reaction mechanism, overview) [Hughes 2022]
Natural substrates and products in Pseudomonas fluorescens: kynurenine + NADPH + O2 => 3-hydroxy-kynurenine + NADP+ + H2O (the reaction is central to the tryptophan degradative pathway, overview, and takes place within microglial cells defining cellular concentrations of the N-methyl-D-aspatate receptor agonist quinolinate and antagonist kynurenate; product: the product acts as apoptotic signal) [Crozier 2007]; L-kynurenine + NADPH + H+ + O2 -> 3-hydroxy-L-kynurenine + NADP+ + H2O [Beaupre 2020, Oezkilic 2020, Oezkilic 2019, Hughes 2022]
Substrates and products in Pseudomonas fluorescens: kynurenine + NADPH + O2 => 3-hydroxy-kynurenine + NADP+ + H2O (enzyme activity depends on the reduction state of the enzyme) [Crozier 2007]; L-kynurenine + NADPH + O2 -> 3-hydroxy-L-kynurenine + NADP+ + H2O (binding of L-kynurenine to the oxidized enzyme is relatively slow and involves at least two reversible steps) [Crozier-Reabe 2008]; L-kynurenine + NADPH + H+ + O2 -> 3-hydroxy-L-kynurenine + NADP+ + H2O [Gao 2017]; the mechanism of L-Kyn catalysis by KMO is composed of reductive and oxidative half reactions. The binding of the substrate induces the reduction of FAD by NADH or by NADPH. The initiation of FAD reduction is not unique to the substrate binding. It is also observed upon the binding of several inhibitors. The molecules that induce reduction of FAD other than the substrate are named as non-substrate effectors, e.g. GSK180 and Ro 61-8048 for enzyme pfKMO. Since the non-substrate effectors eliminate the hydroxyl transfer event but nonetheless initiate the formation of the FAD-hydroperoxide intermediate, they cause hydrogen peroxide formation. The triggering factor can arise from the substrate induced conformational changes in the loop above the isoalloxazine ring system [Oezkilic 2020]; density functional theory (DFT) calculations in the absence and in the presence of the kynurenine 3-monooxygenase (KMO) enzyme, crystal structure (PDB ID 5NAK)-based calculations involved a quantum cluster model in which the active site of the enzyme with the substrate L-Kyn is represented with 348 atoms. According to the deduced mechanism, KMO-catalyzed hydroxylation reaction takes place with four transformations. In the initial transition state, FAD delivers its peroxy hydroxyl to the L-Kyn ring, creating an sp3-hybridized carbon center. Then, the hydrogen on the hydroxyl moiety is immediately transferred back to the proximal oxygen that remains on FAD. These consequent transformations are in line with the somersault rearrangement previously described for similar enzymatic systems. The second step corresponds to a hydride shift from the sp3-hybridized carbon of the substrate ring to its adjacent carbon, producing the keto form of 3-HK. Then, keto-3-HK is transformed into its enol form (3-HK) with a water-assisted tautomerization. Lastly, FAD is oxidized with a water-assisted dehydration, which also involves 3-HK as a catalyst. Residues Asn54, Pro318, and a crystal water molecule are seen to play significant roles in the proton relays [Oezkilic 2019]
Cofactors in Pseudomonas fluorescens: FAD (flavoprotein) [Crozier 2007, Hutchinson 2017]; NADPH (dependent on) [Crozier 2007]; FAD [Crozier-Reabe 2008, Beaupre 2020, Oezkilic 2020, Oezkilic 2019, Hughes 2022]; NADPH [Crozier-Reabe 2008, Beaupre 2020, Oezkilic 2020, Oezkilic 2019, Hughes 2022]; FAD (flavoenzyme) [Smith 2016]; KMO has an FAD cofactor, utilizes either NADPH or NADH, releases NADP+ /NAD+ after flavin reduction, and has one dinucleotide-binding domain. Rossmann fold simply characterizes a secondary structure with an alternating motif of beta sheets and alpha helices, and is of importance because this domain non-covalently binds the FAD cofactor and also contains the active site of the enzyme for KMO [Hughes 2022]; NADH [Hughes 2022]
Metals and ions in Pseudomonas fluorescens: NaCl (stabilizes) [Crozier-Reabe 2008]
Inhibitors (-) in Pseudomonas fluorescens: 3-nitrobenzoylalanine [Crozier 2007]; benzoylalanine (KMO inhibitor that mimics the substrate structure, and also stimulates reduction of the flavin by NADPH) [Crozier-Reabe 2008]; m-nitrobenzoylalanine (KMO inhibitor that mimics the substrate structure, and also stimulates reduction of the flavin by NADPH) [Crozier-Reabe 2008]; targeted inhibition of KMO is a viable strategy for achieving local elevation of kynurenate concentrations [Crozier-Reabe 2008]; Ro 61-8048 [Smith 2016]; Ro 61-8048 (noncompetitive. Theinhibitor is bound in the tunnel at the interface where the N- and C-terminal domains associate) [Gao 2017]; (R)-3-(5-chloro-2-oxo-6-(1-(pyridin-2-yl)ethoxy)benzo[d]oxazol-3(2H)-yl)propanoate [Walker 2017]; (S)-3-(5-Chloro-2-oxo-6-(1-(pyridin-2-yl)ethoxy)benzo[d]oxazol-3(2H)-yl)propanoate [Walker 2017]; 3-(5,6-dichloro-2-oxo-2,3-dihydro-1,3-benzoxazol-3-yl)-propanoic acid [Walker 2017]; 3-(5-chloro-6-cyclopropoxy-2-oxo-2,3-dihydro-1,3-benzoxazol-3-yl)propanoic acid [Walker 2017]; 3-(5-chloro-6-ethoxy-2-oxo-2,3-dihydro-1,3-benzoxazol-3-yl)propanoic acid [Walker 2017]; 3-(5-chloro-6-ethyl-2-oxo-2,3-dihydro-1,3-benzoxazol-3-yl)propanoic acid [Walker 2017]; 3-(5-chloro-6-methoxy-2-oxo-2,3-dihydro-1,3-benzoxazol-3-yl)-propanoic acid [Walker 2017]; 3-(5-chloro-6-methyl-2-oxo-2,3-dihydro-1,3-benzoxazol-3-yl)propanoic acid [Walker 2017]; 3-[5-chloro-2-oxo-6-(pyridin-2-ylmethoxy)-2,3-dihydro-1,3-benzoxazol-3-yl]propanoic acid [Walker 2017]; 3-[5-chloro-2-oxo-6-[(1R)-1-(pyridazin-3-yl)ethoxy]-2,3-dihydro-1,3-benzoxazol-3-yl]propanoic acid [Walker 2017]; 3-[5-chloro-2-oxo-6-[(1R)-1-(pyridin-2-yl)ethoxy]-2,3-dihydro-1,3-benzothiazol-3-yl]propanoic acid [Walker 2017]; 3-[5-chloro-2-oxo-6-[(1R)-1-(pyrimidin-2-yl)ethoxy]-2,3-dihydro-1,3-benzoxazol-3-yl]-propanoic acid [Walker 2017]; 3-[5-chloro-2-oxo-6-[1-(pyridin-2-yl)ethoxy]-2,3-dihydro-1,3-benzoxazol-3-yl]-propanoic acid [Walker 2017]; 3-[5-chloro-2-oxo-6-[2-(pyrrolidin-1-yl)ethoxy]-2,3-dihydro-1,3-benzoxazol-3-yl]-propanoic acid [Walker 2017]; 3-[5-chloro-6-(2-methoxyethoxy)-2-oxo-2,3-dihydro-1,3-benzoxazol-3-yl]propanoic acid [Walker 2017]; 3-[5-chloro-6-(2-methylpropyl)-2-oxo-2,3-dihydro-1,3-benzoxazol-3-yl]propanoic acid [Walker 2017]; 3-[5-chloro-6-(cyclobutylmethoxy)-2-oxo-2,3-dihydro-1,3-benzoxazol-3-yl]propanoic acid [Walker 2017]; 3-[5-chloro-6-(cyclopropylmethoxy)-2-oxo-2,3-dihydro-1,3-benzoxazol-3-yl]-propanoic acid [Walker 2017]; 3-[5-chloro-6-[(1R)-1-(1,3-oxazol-2-yl)ethoxy]-2-oxo-2,3-dihydro-1,3-benzoxazol-3-yl]propanoic acid [Walker 2017]

References:
[Saito 1993] Saito, K.; Quearry, B.J.; Saito, M.; Nowak, T.S.Jr.; Markey S.P.; Heyes, M.P. Kynurenine 3-hydroxylase in brain: species activity differences and effect of gerbil cerebral ischemia (1993), Arch. Biochem. Biophys., 307, 104-109.
[Drysdale 2000] Drysdale, M.J.; Hind, S.L.; Jansen, M.; Reinhard, J.F.Jr Synthesis and SAR of 4-aryl-2-hydroxy-4-oxobut-2-enoic acids and esters and 2-amino-4-aryl-4-oxobut-2-enoic acids and esters: Potent inhibitors of kynurenine-3-hydroxylase as potential neuroprotective agents (2000), J. Med. Chem., 43, 123-127.
[Alberati-Giani 1997] Alberati-Giani, D.; Cesuura, A.M.; Broger, C.; Warren, W.D.; Rover, S.; Malherbe, P. Cloning and functional expression of human kynurenine 3-monooxygenase (1997), FEBS Lett., 410, 407-412.
[Giorgini 2005] Giorgini, F.; Guidetti, P.; Nguyen, Q.; Bennett, S.C.; Muchowski, P.J. A genomic screen in yeast implicates kynurenine 3-monooxygenase as a therapeutic target for Huntington disease (2005), Nat. Genet., 37, 526-531.
[Ligam 2005] Ligam, P.; Manuelpillai, U.; Wallace, E.M.; Walker, D. Localisation of indoleamine 2,3-dioxygenase and kynurenine hydroxylase in the human placenta and decidua: implications for role of the kynurenine pathway in pregnancy (2005), Placenta, 26, 498-504.
[Crozier 2007] Crozier, K.R.; Moran, G.R. Heterologous expression and purification of kynurenine-3-monooxygenase from Pseudomonas fluorescens strain 17400 (2007), Protein Expr. Purif., 51, 324-333.
[Crozier-Reabe 2008] Crozier-Reabe, K.R.; Phillips, R.S.; Moran, G.R. Kynurenine 3-monooxygenase from Pseudomonas fluorescens: substrate-like inhibitors both stimulate flavin reduction and stabilize the flavin-peroxo intermediate yet result in the production of hydrogen peroxide (2008), Biochemistry, 47, 12420-12433.
[Winkler 2013] Winkler, D.; Beconi, M.; Toledo-Sherman, L.M.; Prime, M.; Ebneth, A.; Dominguez, C.; Munoz-Sanjuan, I. Development of LC/MS/MS, high-throughput enzymatic and cellular assays for the characterization of compounds that inhibit kynurenine monooxygenase (KMO) (2013), J. Biomol. Screen., 18, 879-889.
[Liddle 2017] Liddle, J.; Beaufils, B.; Binnie, M.; Bouillot, A.; Denis, A.A.; Hann, M.M.; Haslam, C.P.; Holmes, D.S.; Hutchinson, J.P.; Kranz, M.; McBride, A.; Mirguet, O.; Mole, D.J.; Mowat, C.G.; Pal, S.; Rowland, P.; Trottet, L.; Uings, I.J.; Walker, A.L.; Webster, S.P. The discovery of potent and selective kynurenine 3-monooxygenase inhibitors for the treatment of acute pancreatitis (2017), Bioorg. Med. Chem. Lett., 27, 2023-2028 .
[Smith 2016] Smith, J.R.; Jamie, J.F.; Guillemin, G.J. Kynurenine-3-monooxygenase a review of structure, mechanism, and inhibitors (2016), Drug Discov. Today, 21, 315-324 .
[Gao 2017] Gao, J.; Yao, L.; Xia, T.; Liao, X.; Zhu, D.; Xiang, Y. Biochemistry and structural studies of kynurenine 3-monooxygenase reveal allosteric inhibition by Ro 61-8048 (2017), FASEB J., 32, 2036-2045.
[Walker 2017] Walker, A.L.; Ancellin, N.; Beaufils, B.; Bergeal, M.; Binnie, M.; Bouillot, A.; Clapham, D.; Denis, A.; Haslam, C.P.; Holmes, D.S.; Hutchinson, J.P.; Liddle, J.; McBride, A.; Mirguet, O.; Mowat, C.G.; Rowland, P.; Tiberghien, N.; Trottet, L.; Uings, I.; Webster, S.P.; Zheng, X.; Mole, D.J. Development of a series of kynurenine 3-monooxygenase inhibitors leading to a clinical candidate for the treatment of acute pancreatitis (2017), J. Med. Chem., 60, 3383-3404 .
[Hutchinson 2017] Hutchinson, J.P.; Rowland, P.; Taylor, M.R.D.; Christodoulou, E.M.; Haslam, C.; Hobbs, C.I.; Holmes, D.S.; Homes, P.; Liddle, J.; Mole, D.J.; Uings, I.; Walker, A.L.; Webster, S.P.; Mowat, C.G.; Chung, C.W. Structural and mechanistic basis of differentiated inhibitors of the acute pancreatitis target kynurenine-3-monooxygenase (2017), Nat. Commun., 8, 15827 .
[Gonzalez Esquivel 2017] Gonzalez Esquivel, D.; Ramirez-Ortega, D.; Pineda, B.; Castro, N.; Rios, C.; Perez de la Cruz, V. Kynurenine pathway metabolites and enzymes involved in redox reactions (2017), Neuropharmacology, 112, 331-345 .
[Wilson 2014] Wilson, K.; Mole, D.; Binnie, M.; Homer, N.; Zheng, X.; Yard, B.; Iredale, J.; Auer, M.; Webster, S. Bacterial expression of human kynurenine 3-monooxygenase Solubility, activity, purification (2014), Protein Expr. Purif., 95, 96-103 .
[Sathyasaikumar 2022] Sathyasaikumar, K.V.; Perez de la Cruz, V.; Pineda, B.; Vazquez Cervantes, G.I.; Ramirez Ortega, D.; Donley, D.W.; Severson, P.L.; West, B.L.; Giorgini, F.; Fox, J.H.; Schwarcz, R. Cellular localization of kynurenine 3-monooxygenase in the brain challenging the dogma (2022), Antioxidants (Basel), 11, 0000 .
[Beaupre 2020] Beaupre, B.A.; Reabe, K.R.; Roman, J.V.; Moran, G.R. Hydrogen movements in the oxidative half-reaction of kynurenine 3-monooxygenase from Pseudomonas fluorescens reveal the mechanism of hydroxylation (2020), Arch. Biochem. Biophys., 690, 108474 .
[Zhang 2021] Zhang, S.; Collier, M.E.W.; Heyes, D.J.; Giorgini, F.; Scrutton, N.S. Advantages of brain penetrating inhibitors of kynurenine-3-monooxygenase for treatment of neurodegenerative diseases (2021), Arch. Biochem. Biophys., 697, 108702 .
[Tsuboi 2021] Tsuboi, K.; Kimura, H.; Nakatsuji, Y.; Kassai, M.; Deai, Y.; Isobe, Y. Discovery of N-(6-(5-fluoro-2-(piperidin-1-yl)phenyl)pyridazin-3-yl)-1-(tetrahydro-2H-pyran-4-yl)methanesulfonamide as a brain-permeable and metabolically stable kynurenine monooxygenase inhibitor (2021), Bioorg. Med. Chem. Lett., 44, 128115 .
[Mimasu 2021] Mimasu, S.; Yamagishi, H.; Kubo, S.; Kiyohara, M.; Matsuda, T.; Yahata, T.; Thomson, H.A.; Hupp, C.D.; Liu, J.; Okuda, T.; Kakefuda, K. Full-length in meso structure and mechanism of rat kynurenine 3-monooxygenase inhibition (2021), Commun. Biol., 4, 159 .
[Lu 2020] Lu, Y.; Shao, M.; Wu, T. Kynurenine-3-monooxygenase a new direction for the treatment in different diseases (2020), Food Sci. Nutr., 8, 711-719 .
[Lassiter 2021] Lassiter, R.; Merchen, T.D.; Fang, X.; Wang, Y. Protective role of kynurenine 3-monooxygenase in allograft rejection and tubular injury in kidney transplantation (2021), Front. Immunol., 12, 671025 .
[Oezkilic 2020] Oezkilic, Y.; Tuezuen, N.S. In silico methods predict new blood-brain barrier permeable structure for the inhibition of kynurenine 3-monooxygenase (2020), J. Mol. Graph. Model., 100, 107701 .
[Oezkilic 2019] Oezkilic, Y.; Tuezuen, N.S. Mechanism of kynurenine 3-monooxygenase-catalyzed hydroxylation reaction a quantum cluster approach (2019), J. Phys. Chem. A, 123, 3149-3159 .
[Hughes 2022] Hughes, T.D.; Guener, O.F.; Iradukunda, E.C.; Phillips, R.S.; Bowen, J.P. The kynurenine pathway and kynurenine 3-monooxygenase inhibitors (2022), Molecules, 27, 273 .
[Morita 2021] Morita, N.; Hoshi, M.; Hara, T.; Ninomiya, S.; Enoki, T.; Yoneda, M.; Tsurumi, H.; Saito, K. Viability of diffuse large B-cell lymphoma cells is regulated by kynurenine 3-monooxygenase activity (2021), Oncol. Lett., 22, 790 .